Terpenoid biosynthesis in Arthrinium sp

Class: Secondary metabolite biosynthesis

Member: FAD-dependent monooxygenase atnA, gene atnA, UniProt A0A455LLW3, EC 1.-.-.-
  Cofactors: FAD
  Location: Membrane; Multi-pass membrane protein
  Function: FAD-dependent monooxygenase; part of the gene cluster that mediates the biosynthesis of the meroterpenoids arthripenoids (PubMed:29797385). The pathway begins with the HR-PKS atnH that catalyzes two chain-extension steps to form a reduced triketide, which then primes the SAT domain in the NR-PKS atnG to initiate three more cycles of extension to give a linear hexaketide corresponding to the polyketide part of arthripenoids (PubMed:29797385). The FAD-dependent monooxygenase atnJ then performs an oxidative decarboxylation at C11 of the atnH/atnG product, via an electrophilic aromatic hydroxylation with concomitant ipso-decarboxylation (PubMed:29797385). The membrane-bound polyprenyl transferase atnF then introduces a farnesyl group before the FAD-dependent monooxygenase atnK functions as the first epoxidase on terminal C12'-C13' olefin, followed by a second epoxidation on C7'-C8' catalyzed by atnA (PubMed:29797385). The terpene cyclase/mutase atnI then initiates the sequential tricyclic ring formation through protonation of the terminal epoxide and catalyzes the regioselective and stereoselective 6/6/6-tricyclic ring formation (PubMed:29797385). The cytochrome P450 monooxygenase atnM is responsible for hydroxylating both C1' and C10' (Probable). The next steps may involve ketoreduction and acetyl transfer by the ketoreductase atnB and the acetyltransferase atnC, and lead to the production of arthripenoid B, the final biosynthetic product of the atn cluster (PubMed:29797385). The hydroquinone moiety in arthripenoid B is prone to undergo spontaneous oxidation to afford a benzoquinone compound, a key intermediate for generating structure diversity (Probable). For instance, addition of a cysteine followed by ring contraction gives arthripenoid A, tautomerization gives the main product arthripenoid C, addition of a molecular of water or amine affords arthripenoid D or E, respectively, and loss of one water forms arthripenoid F (Probable).
  Evidence for the pathway: experimental (PMID:29797385)
Member: Short-chain dehydrogenase/reductase atnB, gene atnB, UniProt A0A455LLX2, EC 1.1.1.-
  Function: Short-chain dehydrogenase/reductase; part of the gene cluster that mediates the biosynthesis of the meroterpenoids arthripenoids (PubMed:29797385). The pathway begins with the HR-PKS atnH that catalyzes two chain-extension steps to form a reduced triketide, which then primes the SAT domain in the NR-PKS atnG to initiate three more cycles of extension to give a linear hexaketide corresponding to the polyketide part of arthripenoids (PubMed:29797385). The FAD-dependent monooxygenase atnJ then performs an oxidative decarboxylation at C11 of the atnH/atnG product, via an electrophilic aromatic hydroxylation with concomitant ipso-decarboxylation (PubMed:29797385). The membrane-bound polyprenyl transferase atnF then introduces a farnesyl group before the FAD-dependent monooxygenase atnK functions as the first epoxidase on terminal C12'-C13' olefin, followed by a second epoxidation on C7'-C8' catalyzed by atnA (PubMed:29797385). The terpene cyclase/mutase atnI then initiates the sequential tricyclic ring formation through protonation of the terminal epoxide and catalyzes the regioselective and stereoselective 6/6/6-tricyclic ring formation (PubMed:29797385). The cytochrome P450 monooxygenase atnM is responsible for hydroxylating both C1' and C10' (Probable). The next steps may involve ketoreduction and acetyl transfer by the ketoreductase atnB and the acetyltransferase atnC, and lead to the production of arthripenoid B, the final biosynthetic product of the atn cluster (PubMed:29797385). The hydroquinone moiety in arthripenoid B is prone to undergo spontaneous oxidation to afford a benzoquinone compound, a key intermediate for generating structure diversity (Probable). For instance, addition of a cysteine followed by ring contraction gives arthripenoid A, tautomerization gives the main product arthripenoid C, addition of a molecular of water or amine affords arthripenoid D or E, respectively, and loss of one water forms arthripenoid F (Probable).
  Evidence for the pathway: experimental (PMID:29797385)
Member: Acetyltransferase atnC, gene atnC, UniProt A0A455LM26, EC 2.3.1.-
  Location: Membrane; Multi-pass membrane protein
  Function: Acetyltransferase; part of the gene cluster that mediates the biosynthesis of the meroterpenoids arthripenoids (PubMed:29797385). The pathway begins with the HR-PKS atnH that catalyzes two chain-extension steps to form a reduced triketide, which then primes the SAT domain in the NR-PKS atnG to initiate three more cycles of extension to give a linear hexaketide corresponding to the polyketide part of arthripenoids (PubMed:29797385). The FAD-dependent monooxygenase atnJ then performs an oxidative decarboxylation at C11 of the atnH/atnG product, via an electrophilic aromatic hydroxylation with concomitant ipso-decarboxylation (PubMed:29797385). The membrane-bound polyprenyl transferase atnF then introduces a farnesyl group before the FAD-dependent monooxygenase atnK functions as the first epoxidase on terminal C12'-C13' olefin, followed by a second epoxidation on C7'-C8' catalyzed by atnA (PubMed:29797385). The terpene cyclase/mutase atnI then initiates the sequential tricyclic ring formation through protonation of the terminal epoxide and catalyzes the regioselective and stereoselective 6/6/6-tricyclic ring formation (PubMed:29797385). The cytochrome P450 monooxygenase atnM is responsible for hydroxylating both C1' and C10' (Probable). The next steps may involve ketoreduction and acetyl transfer by the ketoreductase atnB and the acetyltransferase atnC, and lead to the production of arthripenoid B, the final biosynthetic product of the atn cluster (PubMed:29797385). The hydroquinone moiety in arthripenoid B is prone to undergo spontaneous oxidation to afford a benzoquinone compound, a key intermediate for generating structure diversity (Probable). For instance, addition of a cysteine followed by ring contraction gives arthripenoid A, tautomerization gives the main product arthripenoid C, addition of a molecular of water or amine affords arthripenoid D or E, respectively, and loss of one water forms arthripenoid F (Probable).
  Evidence for the pathway: experimental (PMID:29797385)
Member: Polyprenyl transferase atnF, gene atnF, UniProt A0A455LRX2, EC 2.5.1.-
  Cofactors: Mg(2+)
  Location: Membrane; Multi-pass membrane protein
  Function: Polyprenyl transferase; part of the gene cluster that mediates the biosynthesis of the meroterpenoids arthripenoids (PubMed:29797385). The pathway begins with the HR-PKS atnH that catalyzes two chain-extension steps to form a reduced triketide, which then primes the SAT domain in the NR-PKS atnG to initiate three more cycles of extension to give a linear hexaketide corresponding to the polyketide part of arthripenoids (PubMed:29797385). The FAD-dependent monooxygenase atnJ then performs an oxidative decarboxylation at C11 of the atnH/atnG product, via an electrophilic aromatic hydroxylation with concomitant ipso-decarboxylation (PubMed:29797385). The membrane-bound polyprenyl transferase atnF then introduces a farnesyl group before the FAD-dependent monooxygenase atnK functions as the first epoxidase on terminal C12'-C13' olefin, followed by a second epoxidation on C7'-C8' catalyzed by atnA (PubMed:29797385). The terpene cyclase/mutase atnI then initiates the sequential tricyclic ring formation through protonation of the terminal epoxide and catalyzes the regioselective and stereoselective 6/6/6-tricyclic ring formation (PubMed:29797385). The cytochrome P450 monooxygenase atnM is responsible for hydroxylating both C1' and C10' (Probable). The next steps may involve ketoreduction and acetyl transfer by the ketoreductase atnB and the acetyltransferase atnC, and lead to the production of arthripenoid B, the final biosynthetic product of the atn cluster (PubMed:29797385). The hydroquinone moiety in arthripenoid B is prone to undergo spontaneous oxidation to afford a benzoquinone compound, a key intermediate for generating structure diversity (Probable). For instance, addition of a cysteine followed by ring contraction gives arthripenoid A, tautomerization gives the main product arthripenoid C, addition of a molecular of water or amine affords arthripenoid D or E, respectively, and loss of one water forms arthripenoid F (Probable).
  Evidence for the pathway: experimental (PMID:29797385)
Member: Non-reducing polyketide synthase atnG, gene atnG, UniProt A0A455M7S4, EC 2.3.1.-
  Function: Non-reducing polyketide synthase; part of the gene cluster that mediates the biosynthesis of the meroterpenoids arthripenoids (PubMed:29797385). The pathway begins with the HR-PKS atnH that catalyzes two chain-extension steps to form a reduced triketide, which then primes the SAT domain in the NR-PKS atnG to initiate three more cycles of extension to give a linear hexaketide corresponding to the polyketide part of arthripenoids (PubMed:29797385). The FAD-dependent monooxygenase atnJ then performs an oxidative decarboxylation at C11 of the atnH/atnG product, via an electrophilic aromatic hydroxylation with concomitant ipso-decarboxylation (PubMed:29797385). The membrane-bound polyprenyl transferase atnF then introduces a farnesyl group before the FAD-dependent monooxygenase atnK functions as the first epoxidase on terminal C12'-C13' olefin, followed by a second epoxidation on C7'-C8' catalyzed by atnA (PubMed:29797385). The terpene cyclase/mutase atnI then initiates the sequential tricyclic ring formation through protonation of the terminal epoxide and catalyzes the regioselective and stereoselective 6/6/6-tricyclic ring formation (PubMed:29797385). The cytochrome P450 monooxygenase atnM is responsible for hydroxylating both C1' and C10' (Probable). The next steps may involve ketoreduction and acetyl transfer by the ketoreductase atnB and the acetyltransferase atnC, and lead to the production of arthripenoid B, the final biosynthetic product of the atn cluster (PubMed:29797385). The hydroquinone moiety in arthripenoid B is prone to undergo spontaneous oxidation to afford a benzoquinone compound, a key intermediate for generating structure diversity (Probable). For instance, addition of a cysteine followed by ring contraction gives arthripenoid A, tautomerization gives the main product arthripenoid C, addition of a molecular of water or amine affords arthripenoid D or E, respectively, and loss of one water forms arthripenoid F (Probable).
  Evidence for the pathway: experimental (PMID:29797385)
Member: Highly reducing polyketide synthase atnH, gene atnH, UniProt A0A455LLX1, EC 2.3.1.-
  Function: Highly reducing polyketide synthase; part of the gene cluster that mediates the biosynthesis of the meroterpenoids arthripenoids (PubMed:29797385). The pathway begins with the HR-PKS atnH that catalyzes two chain-extension steps to form a reduced triketide, which then primes the SAT domain in the NR-PKS atnG to initiate three more cycles of extension to give a linear hexaketide corresponding to the polyketide part of arthripenoids (PubMed:29797385). The FAD-dependent monooxygenase atnJ then performs an oxidative decarboxylation at C11 of the atnH/atnG product, via an electrophilic aromatic hydroxylation with concomitant ipso-decarboxylation (PubMed:29797385). The membrane-bound polyprenyl transferase atnF then introduces a farnesyl group before the FAD-dependent monooxygenase atnK functions as the first epoxidase on terminal C12'-C13' olefin, followed by a second epoxidation on C7'-C8' catalyzed by atnA (PubMed:29797385). The terpene cyclase/mutase atnI then initiates the sequential tricyclic ring formation through protonation of the terminal epoxide and catalyzes the regioselective and stereoselective 6/6/6-tricyclic ring formation (PubMed:29797385). The cytochrome P450 monooxygenase atnM is responsible for hydroxylating both C1' and C10' (Probable). The next steps may involve ketoreduction and acetyl transfer by the ketoreductase atnB and the acetyltransferase atnC, and lead to the production of arthripenoid B, the final biosynthetic product of the atn cluster (PubMed:29797385). The hydroquinone moiety in arthripenoid B is prone to undergo spontaneous oxidation to afford a benzoquinone compound, a key intermediate for generating structure diversity (Probable). For instance, addition of a cysteine followed by ring contraction gives arthripenoid A, tautomerization gives the main product arthripenoid C, addition of a molecular of water or amine affords arthripenoid D or E, respectively, and loss of one water forms arthripenoid F (Probable).
  Evidence for the pathway: experimental (PMID:29797385)
Member: Terpene cyclase/mutase atnI, gene atnI, UniProt A0A455LN86, EC 5.4.99.-
  Function: Terpene cyclase/mutase; part of the gene cluster that mediates the biosynthesis of the meroterpenoids arthripenoids (PubMed:29797385). The pathway begins with the HR-PKS atnH that catalyzes two chain-extension steps to form a reduced triketide, which then primes the SAT domain in the NR-PKS atnG to initiate three more cycles of extension to give a linear hexaketide corresponding to the polyketide part of arthripenoids (PubMed:29797385). The FAD-dependent monooxygenase atnJ then performs an oxidative decarboxylation at C11 of the atnH/atnG product, via an electrophilic aromatic hydroxylation with concomitant ipso-decarboxylation (PubMed:29797385). The membrane-bound polyprenyl transferase atnF then introduces a farnesyl group before the FAD-dependent monooxygenase atnK functions as the first epoxidase on terminal C12'-C13' olefin, followed by a second epoxidation on C7'-C8' catalyzed by atnA (PubMed:29797385). The terpene cyclase/mutase atnI then initiates the sequential tricyclic ring formation through protonation of the terminal epoxide and catalyzes the regioselective and stereoselective 6/6/6-tricyclic ring formation (PubMed:29797385). The cytochrome P450 monooxygenase atnM is responsible for hydroxylating both C1' and C10' (Probable). The next steps may involve ketoreduction and acetyl transfer by the ketoreductase atnB and the acetyltransferase atnC, and lead to the production of arthripenoid B, the final biosynthetic product of the atn cluster (PubMed:29797385). The hydroquinone moiety in arthripenoid B is prone to undergo spontaneous oxidation to afford a benzoquinone compound, a key intermediate for generating structure diversity (Probable). For instance, addition of a cysteine followed by ring contraction gives arthripenoid A, tautomerization gives the main product arthripenoid C, addition of a molecular of water or amine affords arthripenoid D or E, respectively, and loss of one water forms arthripenoid F (Probable).
  Evidence for the pathway: experimental (PMID:29797385)
Member: FAD-dependent monooxygenase atnJ, gene atnJ, UniProt A0A455LLW0, EC 1.-.-.-
  Cofactors: FAD
  Location: Membrane; Single-pass membrane protein
  Function: FAD-dependent monooxygenase; part of the gene cluster that mediates the biosynthesis of the meroterpenoids arthripenoids (PubMed:29797385). The pathway begins with the HR-PKS atnH that catalyzes two chain-extension steps to form a reduced triketide, which then primes the SAT domain in the NR-PKS atnG to initiate three more cycles of extension to give a linear hexaketide corresponding to the polyketide part of arthripenoids (PubMed:29797385). The FAD-dependent monooxygenase atnJ then performs an oxidative decarboxylation at C11 of the atnH/atnG product, via an electrophilic aromatic hydroxylation with concomitant ipso-decarboxylation (PubMed:29797385). The membrane-bound polyprenyl transferase atnF then introduces a farnesyl group before the FAD-dependent monooxygenase atnK functions as the first epoxidase on terminal C12'-C13' olefin, followed by a second epoxidation on C7'-C8' catalyzed by atnA (PubMed:29797385). The terpene cyclase/mutase atnI then initiates the sequential tricyclic ring formation through protonation of the terminal epoxide and catalyzes the regioselective and stereoselective 6/6/6-tricyclic ring formation (PubMed:29797385). The cytochrome P450 monooxygenase atnM is responsible for hydroxylating both C1' and C10' (Probable). The next steps may involve ketoreduction and acetyl transfer by the ketoreductase atnB and the acetyltransferase atnC, and lead to the production of arthripenoid B, the final biosynthetic product of the atn cluster (PubMed:29797385). The hydroquinone moiety in arthripenoid B is prone to undergo spontaneous oxidation to afford a benzoquinone compound, a key intermediate for generating structure diversity (Probable). For instance, addition of a cysteine followed by ring contraction gives arthripenoid A, tautomerization gives the main product arthripenoid C, addition of a molecular of water or amine affords arthripenoid D or E, respectively, and loss of one water forms arthripenoid F (Probable).
  Evidence for the pathway: experimental (PMID:29797385)
Member: FAD-dependent monooxygenase atnK, gene atnK, UniProt A0A455LLW7, EC 1.-.-.-
  Cofactors: FAD
  Location: Membrane; Multi-pass membrane protein
  Function: FAD-dependent monooxygenase; part of the gene cluster that mediates the biosynthesis of the meroterpenoids arthripenoids (PubMed:29797385). The pathway begins with the HR-PKS atnH that catalyzes two chain-extension steps to form a reduced triketide, which then primes the SAT domain in the NR-PKS atnG to initiate three more cycles of extension to give a linear hexaketide corresponding to the polyketide part of arthripenoids (PubMed:29797385). The FAD-dependent monooxygenase atnJ then performs an oxidative decarboxylation at C11 of the atnH/atnG product, via an electrophilic aromatic hydroxylation with concomitant ipso-decarboxylation (PubMed:29797385). The membrane-bound polyprenyl transferase atnF then introduces a farnesyl group before the FAD-dependent monooxygenase atnK functions as the first epoxidase on terminal C12'-C13' olefin, followed by a second epoxidation on C7'-C8' catalyzed by atnA (PubMed:29797385). The terpene cyclase/mutase atnI then initiates the sequential tricyclic ring formation through protonation of the terminal epoxide and catalyzes the regioselective and stereoselective 6/6/6-tricyclic ring formation (PubMed:29797385). The cytochrome P450 monooxygenase atnM is responsible for hydroxylating both C1' and C10' (Probable). The next steps may involve ketoreduction and acetyl transfer by the ketoreductase atnB and the acetyltransferase atnC, and lead to the production of arthripenoid B, the final biosynthetic product of the atn cluster (PubMed:29797385). The hydroquinone moiety in arthripenoid B is prone to undergo spontaneous oxidation to afford a benzoquinone compound, a key intermediate for generating structure diversity (Probable). For instance, addition of a cysteine followed by ring contraction gives arthripenoid A, tautomerization gives the main product arthripenoid C, addition of a molecular of water or amine affords arthripenoid D or E, respectively, and loss of one water forms arthripenoid F (Probable).
  Evidence for the pathway: experimental (PMID:29797385)
Member: NAD(P)H-dependent FMN reductase atnL, gene atnL, UniProt A0A455LLX4, EC 1.5.1.39
  FMNH2 + NADP(+) = FMN + NADPH + 2 H(+) [RHEA:21624]
  FMNH2 + NAD(+) = FMN + NADH + 2 H(+) [RHEA:21620]
  Evidence for the pathway: experimental (PMID:29797385)
Member: Cytochrome P450 monooxygenase atnM, gene atnM, UniProt A0A455LM27, EC 1.-.-.-
  Cofactors: heme
  Location: Membrane; Single-pass membrane protein
  Function: Cytochrome P450 monooxygenase; part of the gene cluster that mediates the biosynthesis of the meroterpenoids arthripenoids (PubMed:29797385). The pathway begins with the HR-PKS atnH that catalyzes two chain-extension steps to form a reduced triketide, which then primes the SAT domain in the NR-PKS atnG to initiate three more cycles of extension to give a linear hexaketide corresponding to the polyketide part of arthripenoids (PubMed:29797385). The FAD-dependent monooxygenase atnJ then performs an oxidative decarboxylation at C11 of the atnH/atnG product, via an electrophilic aromatic hydroxylation with concomitant ipso-decarboxylation (PubMed:29797385). The membrane-bound polyprenyl transferase atnF then introduces a farnesyl group before the FAD-dependent monooxygenase atnK functions as the first epoxidase on terminal C12'-C13' olefin, followed by a second epoxidation on C7'-C8' catalyzed by atnA (PubMed:29797385). The terpene cyclase/mutase atnI then initiates the sequential tricyclic ring formation through protonation of the terminal epoxide and catalyzes the regioselective and stereoselective 6/6/6-tricyclic ring formation (PubMed:29797385). The cytochrome P450 monooxygenase atnM is responsible for hydroxylating both C1' and C10' (Probable). The next steps may involve ketoreduction and acetyl transfer by the ketoreductase atnB and the acetyltransferase atnC, and lead to the production of arthripenoid B, the final biosynthetic product of the atn cluster (PubMed:29797385). The hydroquinone moiety in arthripenoid B is prone to undergo spontaneous oxidation to afford a benzoquinone compound, a key intermediate for generating structure diversity (Probable). For instance, addition of a cysteine followed by ring contraction gives arthripenoid A, tautomerization gives the main product arthripenoid C, addition of a molecular of water or amine affords arthripenoid D or E, respectively, and loss of one water forms arthripenoid F (Probable).
  Evidence for the pathway: experimental (PMID:29797385)
